MNXR187038: reaction in the MetaNetX namespace

Reaction: Reduced flavin (MNXM728242) + O2 (MNXM735438) + (1'S)-averantin (MNXM8323) = Flavin (MNXM729101) + (1'S,5'S)-5'-hydroxyaverantin (MNXM9371) + H2O (WATER)
Not balanced or not checked.

The same reaction in each source database:
- ModelSEED rxn46728: O2 + Reduced flavin + (1'S)-averantin = H2O + H+ + Flavin + (1'S,5'S)-hydroxyaverantin
